Organism: Pseudomonas aeruginosa PAO1
Location: Cell inner membrane; Multi-pass membrane protein
General function: Involved in transport
Specific function: Specific function unknown

Protein: Putative purine permease ygfU (ygfU, PA1507)